MNXR102650: L-Phenylalanine carboxy-lyase

Reaction: CO2 (MNXM13) + 2-phenylethylamine (MNXM660) = H(+) (MNXM1) + L-phenylalanine (MNXM741664)
Mass and charge balanced.
Compounds:
- CO2 (MNXM13; chebi:16526), CO2, charge 0, SMILES O=C=O
- 2-phenylethylamine (MNXM660; chebi:225237), C8H12N, charge 1, SMILES [NH3+]CCC1=CC=CC=C1
- H(+) (MNXM1; mnx:PROTON), H, charge 1, SMILES [H+]
- L-phenylalanine (MNXM741664; chebi:58095), C9H11NO2, charge 0, SMILES [NH3+][C@@H](CC1=CC=CC=C1)C(=O)[O-]
EC numbers: 4.1.1.28 (aromatic-L-amino-acid decarboxylase); 4.1.1.53 (phenylalanine decarboxylase)

The same reaction in each source database:
- BiGG PHYCBOXL (L-Phenylalanine carboxy-lyase): CO2 CO2 + Phenethylamine = H+ + L-Phenylalanine
- KEGG R00699 (L-phenylalanine carboxy-lyase (phenylethylamine-forming)): L-Phenylalanine <=> Phenethylamine + CO2
- MetaCyc PHENYLALANINE-DECARBOXYLASE-RXN: L-phenylalanine + H+ => 2-phenylethylamine + CO2
- Rhea 19717: L-phenylalanine + H(+) = 2-phenylethylamine + CO2
- ModelSEED rxn00497 (L-phenylalanine carboxy-lyase (phenylethylamine-forming); L-Phenylalanine carboxy-lyase; L-phenylalanine carboxy-lyase; L-phenylalanine decarboxylase; R00699; aromatic L-amino acid decarboxylase; phenylalanine decarboxylase): L-Phenylalanine + H+ = CO2 + Phenethylamine
- VMH PHYCBOXL: h + L-phenylalanine => Carbon dioxide + 2-phenylethanamine
